A KEGG ortholog group

Reactions catalysed:
- Coniferyl alcohol + Acetyl-CoA <=> Coniferyl acetate + CoA (R10253)
- 4-Coumaryl alcohol + Acetyl-CoA <=> Coumaryl acetate + CoA (R10254)

Pathways:
- Phenylpropanoid biosynthesis (map00940)
- Biosynthesis of secondary metabolites (map01110)

The ortholog described above: coniferyl alcohol acyltransferase
KEGG ortholog K17054
Symbol: CFAT
EC: 2.3.1.-

References:
- Dexter R et al. Characterization of a petunia acetyltransferase involved in the biosynthesis of the floral volatile isoeugenol. Plant J 49:265-75 (2007) PMID:17241449
